MAPK3
Type: protein
Organism: Homo sapiens
Identifier: P27361
Protein name: Mitogen-activated protein kinase 3

Targets:
- MAPK3 down-regulates the activity of BRD4. PMID 32482868
- MAPK3 up-regulates ABI1 by phosphorylation at Ser225. PMID 21419341
- MAPK3 up-regulates ADAM17 by phosphorylation at Thr735. PMID 12058067
- MAPK3 up-regulates the activity of ALOX5 by phosphorylation at Ser664, Ser272. PMID 12670876
- MAPK3 up-regulates ARHGEF2 by phosphorylation at Thr679. PMID 18211802
- MAPK3 up-regulates the activity of ASB2 by phosphorylation at Ser371. PMID 24044920
- MAPK3 up-regulates ATF2 by phosphorylation at Thr71, Thr69. PMID 20068231, PMID 12110590
- MAPK3 up-regulates BAZ1B by phosphorylation at Ser158. PMID 19776015
- MAPK3 stabilizes BCL2 by phosphorylation at Thr56, Thr74. PMID 10669763
- MAPK3 up-regulates BCL2 by phosphorylation at Ser70. PMID 10669763
- MAPK3 up-regulates CAD by phosphorylation at Thr456. PMID 15890648
- MAPK3 up-regulates CAPN2 by phosphorylation at Ser50. PMID 14993287
- MAPK3 up-regulates the activity of CCDC6 by phosphorylation at Ser244. PMID 14712216
- MAPK3 up-regulates CEBPB by phosphorylation at Thr235. PMID 19327116
- MAPK3 up-regulates CIITA by phosphorylation at Ser280. PMID 17095509
- MAPK3 up-regulates CTTN by phosphorylation at Ser418, Ser405. PMID 20444238, PMID 21079800
- MAPK3 stabilizes DEPTOR by phosphorylation at Ser235. PMID 35216969
- MAPK3 up-regulates DUSP1 by phosphorylation at Ser359, Ser364. PMID 10617468
- MAPK3 up-regulates E2F1 by phosphorylation. PMID 14967450, PMID 22802261
- MAPK3 up-regulates ELK1 by phosphorylation at Ser389, Ser383, Ser422, Ser324, Thr336. PMID 7889942, PMID 7618106
- MAPK3 stabilizes EPAS1 by phosphorylation at Ser484. PMID 35191554
- MAPK3 up-regulates ESR1 by phosphorylation at Ser118, Ser104, Ser106. PMID 17615152, PMID 18372406
- MAPK3 up-regulates ETS1 by phosphorylation at Thr38. PMID 11948414
- MAPK3 up-regulates the activity of FOS by phosphorylation at Thr331, Thr325, Ser362, Ser374; target modified by phosphorylation:Ser374;Ser362. PMID 16055710, PMID 12972619
- MAPK3 up-regulates FOS by phosphorylation at Thr232. PMID 7816602
- MAPK3 up-regulates the activity of GAB1 by phosphorylation at Ser381, Ser551, Thr476, Ser567, Thr312, Ser454. PMID 15379552
- MAPK3 up-regulates GAB2 by phosphorylation at Ser623. PMID 15356145
- MAPK3 stabilizes GLYCTK by phosphorylation at Ser220. PMID 40467571
- MAPK3 up-regulates GRB10 by phosphorylation at Ser476, Ser150. PMID 15952796
- MAPK3 up-regulates GTF2I by phosphorylation at Ser668, Ser674. PMID 10648599
- MAPK3 up-regulates HDAC6 by phosphorylation at Ser1035, Thr1031. PMID 24089523
- MAPK3 up-regulates HIF1A by phosphorylation at Ser643, Ser641. PMID 18519666
- MAPK3 up-regulates HSPB8 by phosphorylation at Ser27, Thr87. PMID 22721717
- MAPK3 up-regulates the activity of HSPB8 by phosphorylation at Thr87, Ser27. PMID 11342557
- MAPK3 up-regulates IL16 by phosphorylation at Ser845. PMID 14768064
- MAPK3 up-regulates the activity of IRX2 by phosphorylation at Ser325, Ser317. PMID 15133517
- MAPK3 up-regulates JUN by phosphorylation at Ser73, Ser63. PMID 12169099
- MAPK3 up-regulates JUND by phosphorylation at Ser100. PMID 22327296
- MAPK3 up-regulates KARS1 by phosphorylation at Ser207. PMID 19524539
- MAPK3 up-regulates the activity of LCK by phosphorylation at Ser59. PMID 8618896
- MAPK3 up-regulates the activity of LIPE by phosphorylation at Thr891. PMID 11581251
- MAPK3 up-regulates LRP6 by phosphorylation. PMID 20974802
- MAPK3 up-regulates the quantity of MAFG by phosphorylation at Ser124. PMID 25219500
- MAPK3 up-regulates MAGEA11 by phosphorylation at Ser174. PMID 19828458
- MAPK3 up-regulates the activity of MAPK3 by phosphorylation at Thr207, Tyr204, Thr202. PMID 19060905, PMID 1712480
- MAPK3 up-regulates MAPKAPK2 by phosphorylation. PMID 23583303, PMID 14967450
- MAPK3 up-regulates MAZ by phosphorylation at Thr72. PMID 11809795
- MAPK3 up-regulates MCL1 by phosphorylation at Thr163. PMID 18676833
- MAPK3 up-regulates MED1 by phosphorylation at Thr1457, Thr1032. PMID 12356758
- MAPK3 stabilizes METTL3 by phosphorylation at Ser525, Ser43, Ser50. PMID 33217317
- MAPK3 up-regulates MKNK1 by phosphorylation at Thr385. PMID 9155017, PMID 9155018
- MAPK3 up-regulates the activity of MKNK1 by phosphorylation. PMID 9155018
- MAPK3 up-regulates MKNK2 by phosphorylation. PMID 9155017
- MAPK3 up-regulates the activity of MYC by phosphorylation at Ser62. PMID 32482868
- MAPK3 up-regulates MYL1 by phosphorylation. PMID 16854453
- MAPK3 up-regulates NCF1 by phosphorylation at Ser345. PMID 16778989, PMID 8626435
- MAPK3 up-regulates NCKIPSD by phosphorylation. PMID 14559906
- MAPK3 up-regulates NCOA1 by phosphorylation at Thr1179, Ser1185. PMID 12163482
- MAPK3 up-regulates NFATC4 by phosphorylation at Ser676. PMID 15657420
- MAPK3 up-regulates NOS2 by phosphorylation at Ser745. PMID 17804409
- MAPK3 stabilizes PCBP2 by phosphorylation at Ser272, Ser189, Ser173, Thr213. PMID 17475908
- MAPK3 up-regulates PLA2G4A by phosphorylation at Ser505. PMID 8381049
- MAPK3 up-regulates the activity of PLCB1 by phosphorylation at Ser982. PMID 11287604
- MAPK3 up-regulates PML by phosphorylation at Ser530. PMID 15093545
- MAPK3 up-regulates the activity of PPARA by phosphorylation at Ser21, Ser12. PMID 10187842
- MAPK3 up-regulates the activity of PTPN7 by phosphorylation at Ser93, Thr66. PMID 16226275
- MAPK3 up-regulates the activity of PTPRR by phosphorylation at Thr361. PMID 11493009
- MAPK3 up-regulates PTTG1 by phosphorylation at Ser165. PMID 10906323
- MAPK3 up-regulates the activity of RCAN1 by phosphorylation at Ser167. PMID 12063245
- MAPK3 up-regulates RPS3 by phosphorylation at Thr42. PMID 15950189
- MAPK3 up-regulates the activity of RPS6K (protein family) by phosphorylation at Thr359, Thr573, Ser732, Ser380, Ser363, Ser221. PMID 9430688, PMID 12832467, PMID 8387505
- MAPK3 up-regulates the activity of RPS6KA1 by phosphorylation at Ser363, Ser380, Thr573, Ser221, Thr359, Ser732. PMID 9430688, PMID 8387505, PMID 12832467
- MAPK3 up-regulates RPS6KA2 by phosphorylation. PMID 8939914
- MAPK3 up-regulates RPS6KA3 by phosphorylation at Ser227, Thr577. PMID 10980595, PMID 19282669
- MAPK3 up-regulates RPS6KA4 by phosphorylation. PMID 9792677
- MAPK3 up-regulates the activity of RPS6KA5 by phosphorylation at Ser376. PMID 15568999
- MAPK3 up-regulates RPS6KA5 by phosphorylation at Thr581, Ser360. PMID 15568999
- MAPK3 up-regulates the activity of RPS6KB1 by phosphorylation at Thr444, Ser441. PMID 15774499, PMID 14967450
- MAPK3 up-regulates the activity of RPTOR by phosphorylation at Ser863, Ser8, Ser696; target in mTORC1. PMID 21071439
- MAPK3 up-regulates RRN3 by phosphorylation at Ser633, Ser649. PMID 12620228
- MAPK3 up-regulates RUNX2 by phosphorylation at Ser312, Ser294. PMID 19801668
- MAPK3 up-regulates SMAD2 by phosphorylation at Ser250, Thr220, Ser255, Ser245, Thr8. PMID 12193595, PMID 10197981, PMID 19115199
- MAPK3 up-regulates the activity of SMAD2 by phosphorylation at Thr8. PMID 19115199, PMID 10197981, PMID 12193595
- MAPK3 up-regulates SMAD4 by phosphorylation at Thr277. PMID 12801888
- MAPK3 up-regulates the activity of SP1 by phosphorylation at Thr453, Thr739. PMID 14744793
- MAPK3 up-regulates SP1 by phosphorylation at Thr453, Thr739, Ser59. PMID 14744793, PMID 14593115, PMID 11904305, PMID 19318349
- MAPK3 up-regulates SP3 by phosphorylation at Ser73. PMID 17685427
- MAPK3 up-regulates SPHK1 by phosphorylation at Ser225. PMID 14532121
- MAPK3 up-regulates SPHK2 by phosphorylation at Ser387, Thr614. PMID 17311928
- MAPK3 up-regulates the activity of SREBF1 by phosphorylation at Ser117. PMID 10915800
- MAPK3 up-regulates SREBF2 by phosphorylation at Ser432, Ser455. PMID 14988395
- MAPK3 up-regulates STAT3 by phosphorylation at Tyr705, Ser727. PMID 19723038, PMID 14551213
- MAPK3 up-regulates the activity of STAT3 by phosphorylation at Ser727. PMID 14551213
- MAPK3 up-regulates STAT5A by phosphorylation at Ser780. PMID 10194762
- MAPK3 up-regulates SYN3 by phosphorylation at Ser470. PMID 14732590
- MAPK3 up-regulates TH by phosphorylation at Ser62. PMID 7901013
- MAPK3 up-regulates TP53 by phosphorylation at Ser15. PMID 12955074
- MAPK3 up-regulates the activity of TRPV3 by phosphorylation at Thr264. PMID 29084846
- MAPK3 up-regulates TWIST1 by phosphorylation at Ser68. PMID 21502402
- MAPK3 up-regulates mTORC1 (complex) by phosphorylation. PMID 19864431, PMID 19346248, PMID 21757713
- MAPK3 up-regulates the activity of mTORC1 (complex) by phosphorylation. PMID 19143636
- MAPK3 down-regulates AMPH by phosphorylation at Ser295. PMID 15262992
- MAPK3 down-regulates the activity of AMPH by phosphorylation at Ser293. PMID 15262992
- MAPK3 down-regulates ARRB1 by phosphorylation at Ser412. PMID 19153083, PMID 15456867, PMID 10347142
- MAPK3 down-regulates BAD by phosphorylation. PMID 19777442
- MAPK3 destabilizes BAG3 by phosphorylation at Ser377. PMID 34215846
- MAPK3 destabilizes BCL2L11 by phosphorylation at Ser69. PMID 15486195
- MAPK3 down-regulates BCL6 by phosphorylation at Ser343, Ser333. PMID 9649500
- MAPK3 down-regulates BRAF by phosphorylation at Thr753. PMID 16508002, PMID 19933846
- MAPK3 down-regulates the activity of BRAF by phosphorylation at Ser151. PMID 21478863
- MAPK3 down-regulates CALD1 by phosphorylation at Ser759, Ser789. PMID 10514499, PMID 11983427
- MAPK3 down-regulates CASP8 by phosphorylation at Ser387. PMID 24342355
- MAPK3 down-regulates the activity of CASP9 by phosphorylation at Thr125. PMID 12792650
- MAPK3 down-regulates CDKN1B by phosphorylation at Thr187. PMID 10931950
- MAPK3 down-regulates CEBPA by phosphorylation at Ser21. PMID 14701740
- MAPK3 down-regulates CIC by phosphorylation at Ser1409. PMID 21087211
- MAPK3 down-regulates CIITA by phosphorylation at Ser288. PMID 18245089
- MAPK3 destabilizes CREM by phosphorylation at Ser277. PMID 11466319
- MAPK3 down-regulates the activity of CTNND1 by phosphorylation at Thr906. PMID 32010791
- MAPK3 down-regulates DUSP1 by phosphorylation at Ser323, Ser296. PMID 16286470
- MAPK3 down-regulates DUSP6 by phosphorylation at Ser159, Ser197. PMID 15632084
- MAPK3 down-regulates EGFR by phosphorylation at Thr693. PMID 1651322
- MAPK3 down-regulates the activity of EPS8 by phosphorylation at Ser625. PMID 19564905
- MAPK3 down-regulates the activity of ERBB4 by phosphorylation at Thr699, Ser1051. PMID 31053301
- MAPK3 down-regulates ETV6 by phosphorylation at Ser257, Ser213. PMID 15060146
- MAPK3 down-regulates FGFR1 by phosphorylation at Ser777. PMID 23405013
- MAPK3 destabilizes FOXO (protein family) by phosphorylation at Ser294, Ser425, Ser344. PMID 19282669
- MAPK3 destabilizes FOXO3 by phosphorylation at Ser294, Ser344, Ser425. PMID 19282669
- MAPK3 destabilizes GABBR1 by phosphorylation at Thr873, Ser868. PMID 37686242
- MAPK3 down-regulates the activity of GJA1 by phosphorylation at Ser255, Ser282, Ser279. PMID 9535909
- MAPK3 down-regulates GRK2 by phosphorylation at Ser670. PMID 10574913
- MAPK3 down-regulates GSK3B by phosphorylation at Thr43. PMID 16039586
- MAPK3 down-regulates the activity of GSK3B by phosphorylation at Ser9. PMID 28646232
- MAPK3 down-regulates the activity of GSK3B/Axin/APC (complex) by phosphorylation. PMID 28646232
- MAPK3 down-regulates the activity of HNF4A by phosphorylation. PMID 28196117
- MAPK3 down-regulates the activity of HNRNPK by phosphorylation at Ser284. PMID 11231586
- MAPK3 down-regulates HNRNPK by phosphorylation at Ser284. PMID 16564677
- MAPK3 down-regulates HSF1 by phosphorylation at Ser307. PMID 8940068
- MAPK3 down-regulates the activity of IRS1 by phosphorylation at Ser616, Ser636. PMID 15001544, PMID 12510059
- MAPK3 down-regulates JAK2 by phosphorylation at Ser523. PMID 16705159
- MAPK3 down-regulates KLC1 by phosphorylation at Ser460. PMID 21385839
- MAPK3 down-regulates LAT by phosphorylation at Thr184. PMID 15192708
- MAPK3 down-regulates LIFR by phosphorylation at Ser1044. PMID 7777512
- MAPK3 down-regulates the activity of LIN28A by phosphorylation at Ser200. PMID 28179426
- MAPK3 down-regulates the activity of MAPT by phosphorylation at Ser267. PMID 10090741
- MAPK3 down-regulates MBP by phosphorylation at Thr232. PMID 16401070, PMID 1939237
- MAPK3 down-regulates the activity of MCRIP1 by phosphorylation at Thr30, Ser21. PMID 25728771
- MAPK3 destabilizes MITF by phosphorylation at Ser180. PMID 10841026
- MAPK3 down-regulates MRTFA by phosphorylation at Ser454. PMID 18694962, PMID 22139079
- MAPK3 down-regulates MYB by phosphorylation at Ser532. PMID 8960373, PMID 8798443
- MAPK3 down-regulates NANOG by phosphorylation at Ser52. PMID 24793005
- MAPK3 down-regulates NFATC1 by phosphorylation at Ser172. PMID 10652349
- MAPK3 down-regulates NOXA1 by phosphorylation at Ser282. PMID 20230789
- MAPK3 down-regulates NR3C1 by phosphorylation at Ser226. PMID 9199329
- MAPK3 destabilizes NR3C2 by phosphorylation at Ser227, Ser263, Ser196, Ser287, Ser361, Ser238. PMID 22798426
- MAPK3 down-regulates NUP50 by phosphorylation at Ser221. PMID 19767751
- MAPK3 down-regulates the activity of NUP50 by phosphorylation at Ser315. PMID 19767751
- MAPK3 down-regulates PAK1 by phosphorylation at Thr292. PMID 14993270
- MAPK3 down-regulates the activity of PAX5 by phosphorylation at Ser189; Ser283. PMID 22593617
- MAPK3 down-regulates PCYT1A by phosphorylation at Ser315. PMID 15788406
- MAPK3 down-regulates PDE4D by phosphorylation at Ser715. PMID 10828059
- MAPK3 down-regulates PGR by phosphorylation at Ser294. PMID 10655479
- MAPK3 down-regulates POLR2A by phosphorylation at Ser1899, Ser1717, Ser1787, Ser1934, Ser1951, Ser1864, Ser1619, Ser1647, Ser1738, Ser1882, Ser1626, Ser1920, Ser1927, Ser1766, Ser1892, Ser1654, Ser1944, Ser1668, Ser1913, Ser1696, Ser1871, Ser1724, Ser1675. PMID 14662762
- MAPK3 down-regulates POU5F1 by phosphorylation at Ser111. PMID 23024368
- MAPK3 destabilizes PPARG by phosphorylation at Ser112. PMID 11733495
- MAPK3 down-regulates PPP2R5C by phosphorylation at Ser337. PMID 16456541
- MAPK3 down-regulates RAF1 by phosphorylation at Ser301. PMID 15664191, PMID 16407412, PMID 9922370
- MAPK3 down-regulates the activity of RAF1 by phosphorylation at Ser289, Ser296. PMID 15664191
- MAPK3 down-regulates the activity of RXRA by phosphorylation at Ser260, Thr82. PMID 17604322
- MAPK3 destabilizes SCNN1B by phosphorylation at Thr615. PMID 11805112
- MAPK3 destabilizes SCNN1G by phosphorylation at Thr622. PMID 11805112
- MAPK3 destabilizes SHOC2 by phosphorylation at Thr507. PMID 30865892
- MAPK3 down-regulates SMAD1 by phosphorylation. PMID 10197981
- MAPK3 down-regulates SMAD2 by phosphorylation. PMID 10197981
- MAPK3 down-regulates SMAD3 by phosphorylation. PMID 10197981
- MAPK3 down-regulates SOS1 by phosphorylation at Ser1193, Ser1178, Ser1167, Ser1132. PMID 7478566, PMID 8816480
- MAPK3 down-regulates the activity of SOX2 by phosphorylation at Ser251. PMID 29556337
- MAPK3 down-regulates the activity of STK11 by phosphorylation at Ser428. PMID 25846811
- MAPK3 down-regulates the activity of STMN1 by phosphorylation at Ser25, Ser38. PMID 9731215
- MAPK3 down-regulates the activity of STMN2 by phosphorylation at Ser62, Ser73. PMID 9525956
- MAPK3 down-regulates SULT4A1 by phosphorylation at Thr11. PMID 20920535
- MAPK3 down-regulates TAL1 by phosphorylation at Ser122. PMID 11904294
- MAPK3 destabilizes TCF3 by phosphorylation at Thr355. PMID 14592976
- MAPK3 down-regulates TFCP2 by phosphorylation at Ser309, Ser291. PMID 19237534
- MAPK3 down-regulates the activity of THR (protein family) by phosphorylation. PMID 12809513
- MAPK3 down-regulates the activity of THRB by phosphorylation at Ser142. PMID 12809513
- MAPK3 down-regulates TOB1 by phosphorylation at Ser154, Ser152, Ser164. PMID 12151396, PMID 12050114
- MAPK3 down-regulates the activity of TSC2 by phosphorylation at Ser664, Ser540. PMID 19188143, PMID 15851026
- MAPK3 down-regulates UBTF by phosphorylation at Thr117, Thr201. PMID 11741541
- MAPK3 down-regulates the activity of XPO5 by phosphorylation at Ser497, Thr345, Ser416. PMID 27846390
- MAPK3 acts, with unknown effect, on APBB1 by phosphorylation at Ser287, Ser347, Ser175, Thr709. PMID 14697653
- MAPK3 acts, with unknown effect, on ARHGAP26 by phosphorylation at Ser685. PMID 9525907
- MAPK3 acts, with unknown effect, on EWSR1 by phosphorylation at Thr79. PMID 19076070
- MAPK3 acts, with unknown effect, on GRB10 by phosphorylation at Ser418. PMID 15952796
- MAPK3 acts, with unknown effect, on KRT8 by phosphorylation at Ser432. PMID 22344252, PMID 16554440
- MAPK3 acts, with unknown effect, on NUP153 by phosphorylation at Ser529, Thr388. PMID 19767751
- MAPK3 acts, with unknown effect, on RPS3 by phosphorylation at Thr42. PMID 15950189
- MAPK3 acts, with unknown effect, on SPIB by phosphorylation at Thr56. PMID 8632909
- MAPK3 acts, with unknown effect, on WWC1 by phosphorylation at Ser548. PMID 24269383
- MAPK3 acts, with unknown effect, on mTORC1 (complex) by phosphorylation. PMID 21071439
- MAPK3 down-regulates the activity of PPARG by relocalization. PMID 18596912
- MAPK3 increases the expression of SOX9 by transcriptional regulation (indirect). PMID 20457810
- MAPK3 up-regulates SOX9 by transcriptional regulation (indirect). PMID 20457810